Reaction: L-asparaginyl-[protein] (MNXM1090565) + a alpha-D-Glc-(1->2)-alpha-D-Glc-(1->3)-alpha-D-Glc-(1->3)-alpha-D-Man-(1->2)-alpha-D-Man-(1->2)-alpha-D-Man-(1->3)-[alpha-D-Man-(1->2)-alpha-D-Man-(1->3)-[alpha-D-Man-(1->2)-alpha-D-Man-(1->6)]-alpha-D-Man-(1->6)]-beta-D-Man-(1->4)-beta-D-GlcNAc-(1->4)-alpha-D-GlcNAc-diphospho-di-trans,poly-cis-dolichol (MNXM1560882) = N(4)-(alpha-D-Glc-(1->2)-alpha-D-Glc-(1->3)-alpha-D-Glc-(1->3)-alpha-D-Man-(1->2)-alpha-D-Man-(1->2)-alpha-D-Man-(1->3)-[alpha-D-Man-(1->2)-alpha-D-Man-(1->3)-[alpha-D-Man-(1->2)-alpha-D-Man-(1->6)]-alpha-D-Man-(1->6)]-beta-D-Man-(1->4)-beta-D-GlcNAc-(1->4)-beta-D-GlcNAc)-L-asparaginyl-[protein] (MNXM1090567) + a di-trans,poly-cis-dolichyl diphosphate (MNXM1560876)
Not balanced or not checked.

The same reaction in each source database:
- Rhea: a alpha-D-Glc-(1->2)-alpha-D-Glc-(1->3)-alpha-D-Glc-(1->3)-alpha-D-Man-(1->2)-alpha-D-Man-(1->2)-alpha-D-Man-(1->3)-[alpha-D-Man-(1->2)-alpha-D-Man-(1->3)-[alpha-D-Man-(1->2)-alpha-D-Man-(1->6)]-alpha-D-Man-(1->6)]-beta-D-Man-(1->4)-beta-D-GlcNAc-(1->4)-alpha-D-GlcNAc-diphospho-di-trans,poly-cis-dolichol + L-asparaginyl-[protein] = N(4)-(alpha-D-Glc-(1->2)-alpha-D-Glc-(1->3)-alpha-D-Glc-(1->3)-alpha-D-Man-(1->2)-alpha-D-Man-(1->2)-alpha-D-Man-(1->3)-[alpha-D-Man-(1->2)-alpha-D-Man-(1->3)-[alpha-D-Man-(1->2)-alpha-D-Man-(1->6)]-alpha-D-Man-(1->6)]-beta-D-Man-(1->4)-beta-D-GlcNAc-(1->4)-beta-D-GlcNAc)-L-asparaginyl-[protein] + a di-trans,poly-cis-dolichyl diphosphate + H(+)

Names: dolichyl-diphosphooligosaccharide--protein glycotransferase
EC numbers: 2.4.99.18 (dolichyl-diphosphooligosaccharide--protein glycotransferase)
Source identifiers: Rhea 50348
MetaNetX MNXR169489
